Ortholog: difficidin synthase DfnJ
KEGG ortholog K25855
Symbol: dfnJ
